Complex: F2R-F2RL3 complex
Species: Homo sapiens
Database: CORUM
Description: Thrombin is a potent platelet agonist that activates platelets and other cells of the cardiovascular system by cleaving its G-protein-coupled receptors, protease-activated receptor 1 (PAR1), PAR4, or both. Cleaving PAR1 and PAR4 with alpha-thrombin induces heterodimer formation. PAR1-PAR4 heterodimers were not detected when unstimulated; however, when the cells were stimulated with 10 nm alpha-thrombin, a a strong interaction between PAR1 and PAR4 was detected by bioluminescence resonance energy transfer. In contrast, activating the receptors without cleavage using PAR1 and PAR4 agonist peptides (TFLLRN and AYPGKF, respectively) did not enhance heterodimer formation. Preventing PAR1 or PAR4 cleavage with point mutations or hirugen also prevented the induction of heterodimers. The heterodimer interface was mapped by introducing point mutations in transmembrane helix 4 of PAR1 or PAR4 that prevented heterodimer formation. Mutations in PAR1 or PAR4 at the heterodimer interface prevented PAR1-assisted cleavage of PAR4. These data demonstrate that PAR1 and PAR4 require allosteric changes induced via receptor cleavage by alpha-thrombin to mediate heterodimer formation (PMID: 24097976).
Synonyms: PAR1-PAR4 complex
Functions: inflammatory response; G protein-coupled receptor signaling pathway; blood coagulation; thrombin-activated receptor signaling pathway; platelet aggregation
Cell line: HEK293 cells
Purification: bioluminescence resonance energy transfer
Reference: PMID 24097976

Subunits (2):
- F2RL3 (F2R like thrombin or trypsin receptor 3): Proteinase-activated receptor 4
- F2R (coagulation factor II thrombin receptor): Proteinase-activated receptor 1
